Caption: A representative aromatic compound with HPP (4-hydroxyphenylpyruvate) as a precursor in the synthesis pathway and its application diagram. Antioxidant agents: tyrosol, ferulic acid and caffeic acid; Cardiovascular drugs: Icariside D2, Salidroside, Salvianic acid A; Chemical intermediates: Tyrosine, 4-Hydroxyphenylacetic acid, L-DOPA
Paper: Directed Evolution of 4-Hydroxyphenylpyruvate Biosensors Based on a Dual Selection System. Hongxuan Du, et al. Int J Mol Sci. 2024 Feb;25(3). PMC10855707, F1
Pathway figure: Representative aromatic compound with HPP (4-hydroxyphenylpyruvate) as a precursor in the synthesis pathway and its application diagram
